ABCA2: pathway-derived functional interactions
Reactome functional interaction network. Organism: Homo sapiens.

- ABCA2 is acted on by [expression control] EGR1, SP3, SP4.